Organism: Pectobacterium carotovorum subsp. carotovorum (strain PC1)

Sub-pathway: pyridoxine 5'-phosphate from D-erythrose 4-phosphate
Step 1 of 5: D-erythrose-4-phosphate dehydrogenase, gene epd (PC1_3702), UniProt C6DFH8, EC 1.2.1.72
  D-erythrose 4-phosphate + NAD(+) + H2O = 4-phospho-D-erythronate + NADH + 2 H(+) [RHEA:12056]
  Location: Cytoplasm
  Function: Catalyzes the NAD-dependent conversion of D-erythrose 4-phosphate to 4-phosphoerythronate.
  Evidence for the pathway: by sequence model
Step 2 of 5: Erythronate-4-phosphate dehydrogenase, gene pdxB (PC1_2802), UniProt C6DA76, EC 1.1.1.290
  4-phospho-D-erythronate + NAD(+) = (R)-3-hydroxy-2-oxo-4-phosphooxybutanoate + NADH + H(+) [RHEA:18829]
  Location: Cytoplasm
  Function: Catalyzes the oxidation of erythronate-4-phosphate to 3-hydroxy-2-oxo-4-phosphonooxybutanoate.
  Evidence for the pathway: by sequence model
Step 3 of 5: Phosphoserine aminotransferase, gene serC (PC1_1732), UniProt C6DF64, EC 2.6.1.52
  O-phospho-L-serine + 2-oxoglutarate = 3-phosphooxypyruvate + L-glutamate [RHEA:14329]
  4-(phosphooxy)-L-threonine + 2-oxoglutarate = (R)-3-hydroxy-2-oxo-4-phosphooxybutanoate + L-glutamate [RHEA:16573]
  Cofactors: pyridoxal 5'-phosphate
  Location: Cytoplasm
  Function: Catalyzes the reversible conversion of 3-phosphohydroxypyruvate to phosphoserine and of 3-hydroxy-2-oxo-4-phosphonooxybutanoate to phosphohydroxythreonine.
  Evidence for the pathway: by sequence model

Pathway: pyridoxine 5'-phosphate biosynthesis (cofactor biosynthesis) in Pectobacterium carotovorum subsp. carotovorum (strain PC1).
